XB-ART-57519: R-spondins are BMP receptor antagonists in Xenopus early embryonic development.PMID: 33149137
Organism: Xenopus tropicalis, Xenopus laevis
Type: Gene Ontology causal activity model
Gene products: rspo2, rspo2.L

Activities:
1. activity of rspo2.L [mutant phenotype: PMID 33149137]
   is causally upstream of or within, negative effect (-) BMP signaling pathway [mutant phenotype: PMID 33149137]
2. activity of rspo2.L [mutant phenotype: PMID 33149137]
   is causally upstream of or within dorsal/ventral axis specification [mutant phenotype: PMID 33149137]
3. activity of rspo2 [mutant phenotype: PMID 33149137]
   is causally upstream of or within, negative effect (-) BMP signaling pathway [mutant phenotype: PMID 33149137]
4. activity of rspo2 [mutant phenotype: PMID 33149137]
   is causally upstream of or within dorsal/ventral axis specification [mutant phenotype: PMID 33149137]